A drug group

[Class]
  Neuropsychiatric agent
  DG01472  Dopamine agonist
  DG01967  Antiparkinson agent

Name of this drug group: Apomorphine
KEGG drug group DG00486

[Members]
  D07460  Apomorphine (BAN)
  D02004  Apomorphine hydrochloride (USP); Apomorphine hydrochloride hydrate (JAN)  <JP/US>

[Comment]
  ATC code: G04BE07 N04BC07
